# C5x-C8y:*-*:C8y+C8y+O5x-C8y+C8y+O1a; C5x-C8y:*-*:C8y+C8y+O5x-C8y+C8y+O1a
KEGG reaction class RC02094 (atom-type changes at the reaction centre, the different atoms and the matched atoms)

[Substrate-product pairs]
  9,10-Dihydroxyanthracene / Anthraquinone

[Reactions]
  9,10-Dihydroxyanthracene <=> Anthraquinone + 2 H+ (R07689)

[Pathways]
  Polycyclic aromatic hydrocarbon degradation (rn00624)
  Microbial metabolism in diverse environments (rn01120)
